Organism: Mus musculus
Source: MitoCarta3.0 (Rath et al. 2021, PMID:33174596)

Members (2):
- Antkmt: (inner membrane)
- Ppa2 (pyrophosphatase (inorganic) 2): (matrix)

Further genes annotated to more specific terms (35):
Ak2 Ak3 Ak4 Ckmt1 Ckmt2 Cmpk2 Dguok Dhodh Dut Fhit Gatm Guk1 Hint1 Nme3 Nme4 Nme6 Nt5dc2 Nt5m Nudt2 Nudt5 Nudt9 Paics Slc25a23 Slc25a24 Slc25a25
Slc25a31 Slc25a33 Slc25a36 Slc25a4 Slc25a41 Slc25a5 Sucla2 Suclg1 Suclg2 Tk2

Mitochondrial pathway: Nucleotide metabolism
Parent terms: is a Metabolism
Child terms with annotated genes: Nucleotide synthesis and processing (23); Nucleotide import (9); Creatine metabolism (3)
